Beta-hexosaminidase (gene NAGZ, UniProt A1AA01, HMDBP13973); also called Beta-N-acetylhexosaminidase, N-acetyl-beta-glucosaminidase

Organism: Escherichia coli APEC O1
EC: 3.2.1.52
Specific function: Plays a role in peptidoglycan recycling by cleaving the terminal beta-1,4-linked N-acetylglucosamine (GlcNAc) from peptide-linked peptidoglycan fragments, giving rise to free GlcNAc, anhydro-N-acetylmuramic acid and anhydro-N-acetylmuramic acid-linked peptides.
Domains: Glyco_hydro_3 (PF00933)

Pathways:
Amino sugar and nucleotide sugar metabolism (map00520); beta-Lactam resistance (map01501); peptidoglycan recycling

Gene Ontology:
Biological process: cell division; cell wall organization; peptidoglycan biosynthetic process; cell cycle; regulation of cell shape; carbohydrate metabolic process; peptidoglycan turnover
Cellular component: cytoplasm
Molecular function: beta-N-acetylhexosaminidase activity; N-acetyl-beta-D-galactosaminidase activity

References:
PMID 17293413